Pathway figure: Pathology and molecular mechanisms of Schistosoma japonicum-associated liver fibrosis
Paper: Pathology and molecular mechanisms of Schistosoma japonicum-associated liver fibrosis. Zhilong Liu, et al. Front Cell Infect Microbiol. 2022;12:1035765. PMC9650140, F1
Possible Homo sapiens genes, matched automatically to the figure's text: COL1A1, SKP2, BMP7, STAT3

Caption: The mechanism of SSLF inhibition by Sjp40. Sjp40 inhibited STAT5 activity to promote MicroRNA-155 expression, which down-regulated FOXO3a to inhibit the proliferation and activation of HSCs and upregulation of Let-7b in HSCs to inhibit type I collagen expression. Sjp40 promotes cellular senescence in HSCs by upregulating the SKP2/P27 signaling pathway. Sjp40 promotes Y-Box protein-1 (YB1) expression to initiate BMP-7 transcription. Sjp40 promoted the P53/P21 signaling to inhibit cell proliferation, and P53 promotes nuclear translocation of YB-1. Inhibition of JAK2/STAT3 signaling could inhibit SSLF.
